Pdgfrb (platelet derived growth factor receptor, beta polypeptide)
Mus musculus, PhosphoSitePlus kinase-substrate dataset

Notation: residue and position, then seven residues on each side, with modifiable residues in lower case

Substrates (5):
- Pdgfrb (platelet derived growth factor receptor, beta polypeptide): Y856 DIMRDSNyISkGSTF in PK_Tyr_Ser-Thr (in vitro)
- Pik3r1 (phosphoinositide-3-kinase regulatory subunit 1): Y508 QERYSKEyIEKFKRE in PI3K_P85_iSH2 (in vitro)
- Prkaca (protein kinase, cAMP dependent, catalytic, alpha): Y331 DTSNFDDyEEEEIRV (in vitro)
- Prkcd (protein kinase C, delta): Y332 ILDNNGTyGKIWEGS (in vitro); Y311 TTEsVGIyQGFEKKP (in vitro)
- Src (src proto-oncogene, non-receptor tyrosine kinase): Y138 TGyIPSNyVAPSDSI (in vivo and in vitro)
